MNXR146093: Poylamine oxidase

Reaction: spermidine (MNXM124) + H2O2 (MNXM732620) + 3 Aminopropanal (MNXM736083) = spermine (MNXM408) + O2 (MNXM735438) + H2O (WATER)
Not balanced or not checked.
EC numbers: 1.5.3.16 (spermine oxidase); 1.5.3.17 (non-specific polyamine oxidase)

The same reaction in each source database:
- BiGG POLYAO3 (Poylamine oxidase): Hydrogen peroxide + Spermidine + 3 Aminopropanal C3H8NO = H2O H2O + O2 O2 + Spermine C10H30N4
